EC 1.8.4.11: peptide-methionine (S)-S-oxide reductase (BRENDA) (part 7 of 12)

Specific activity (continued):
- 0.96 µmol/min/mg (purified enzyme, substrate dabsyl L-methionine-(S)-sulfoxide with dithiothreitol); Caenorhabditis elegans [Lee 2005]
- 170 µmol/min/mg (recombinant wild-type MsrA/MsrB, cosubstrate thioredoxin); Neisseria meningitidis [Olry 2002]
- 220 µmol/min/mg (recombinant wild-type MsrA domain, cosubstrate thioredoxin); Neisseria meningitidis [Olry 2002]
- 3 µmol/min/mg (recombinant wild-type MsrA domain, cosubstrate dithiothreitol); Neisseria meningitidis [Olry 2002]
- 4.185 µmol/min/mg (purified wild type enzyme, using dithiothreitol as cosubstrate, in 50 mM sodium phosphate, pH 7.5, at 37°C); Clostridium sp. [Kim 2009]
- 4.2 µmol/min/mg (purified recombinant wild-type enzyme, substrate L-methionine (S)-sulfoxide); Saccharomyces cerevisiae [Moskovitz 2000]
- 4.2 µmol/min/mg (recombinant wild-type MsrA/MsrB, cosubstrate dithiothreitol); Neisseria meningitidis [Olry 2002]
- 43 µmol/min/mg (purified recombinant wild-type enzyme, substrate dabsyl-L-methionine (S)-sulfoxide); Saccharomyces cerevisiae [Moskovitz 2000]

Function:
- a survey of msr genes in almost 700 genomes across the fungal kingdom. Most fungi possess one gene coding for each type of methionine sulfoxide reductase: MsrA, MsrB, and fRMsr. Several fungi living in anaerobic environments or as obligate intracellular parasites are devoid of msr genes; Crucibulum laeve [Hage 2021]
- survey of msr genes in almost 700 genomes across the fungal kingdom. Most fungi possess one gene coding for each type of methionine sulfoxide reductase: MsrA, MsrB, and fRMsr. Several fungi living in anaerobic environments or as obligate intracellular parasites are devoid of msr genes; Yarrowia lipolytica, Pichia kudriavzevii, Rhizopus microsporus var. chinensis, Rhizopus microsporus, Hortaea werneckii, Dendrothele bispora, Tulasnella calospora, Ramaria rubella, Coprinellus micaceus, Coniochaeta sp. 2T2.1 v1.0, Absidia repens, Smittium mucronatum, Smittium culicis, Gonapodya prolifera [Hage 2021]
- drug target (astragaloside IV protects PC-12 cells from 1-methyl-4-phenylpyridinium-induced oxidative damage through upregulating MsrA. Astragaloside IV may serve as an effective therapeutic agent for aging and Parkinson's disease); Rattus norvegicus [Liu 2017]
- malfunction (MsrA deficiency increases both basal and acetaminophen-induced thioredoxin reductase 1 expression levels, likely through increased Nrf2 activation. Conversely, MsrA overexpression diminishes the augmented thioredoxin reductase 1 levels in acetaminophen-treated MsrA(-/-) hepatocytes, reducing susceptibility against acetaminophen-induced cytotoxicity); Mus musculus [Singh 2017c]
- malfunction (MsrA-/- mice are more susceptible to lipopolysaccharide (LPS) induced lethal shock than wild-type (MsrA+/+) mice. Serum levels of the proinflammatory cytokines IL-6 and TNF-alpha induced by LPS are higher in MsrA-/- than in MsrA+/+ mice. MsrA deficiency in the bone marrow-derived macrophages (BMDMs) also increases the LPS-induced cytotoxicity as well as TNF-alpha level. Basal and LPS-induced reactive oxygen species (ROS) levels are higher in MsrA-/- than in MsrA+/+ bone marrow-derived macrophages. Phosphorylation levels of p38, JNK, and ERK are higher in MsrA-/- than in MsrA+/+ BMDMs in response to LPS, suggesting that MsrA deficiency increases MAPK activation. MsrA deficiency increased the expression and nuclear translocation of NF-kappaB and the expression of inducible nitric oxide synthase, a target gene of NF-kappaB, in response to lipopolysaccharide (LPS)); Mus musculus [Singh 2017b]
- malfunction (enzyme-deficient mice are more susceptible to kidney ischemia/reperfusion injury than wild type mice. Deletion of the enzyme enhances renal functional and morphological impairments, congestion, inflammatory responses, and oxidative stress under ischemia/reperfusion conditions); Mus musculus [Kim 2013]
- malfunction (lack of or overexpression of MsrA in cells affects the function of proteins and can lead to altered cellular processes); Mycoplasma pneumoniae [Das 2020]
- malfunction (the msrA gene deletion (DELTAmsrA) strain shows reduced (60%) malate synthase specific activity); Salmonella enterica subsp. enterica serovar Typhimurium [Sarkhel 2017]
- metabolism (HeLa cells pretreated with MsrA secrete reduced levels of TNF-alpha following Mycoplasma genitalium infection. MsrA treatment of cells affects the phosphorylation status of transcriptional regulators such as NF-kappaB, JNK and p53 that regulate different cytokines); Mycoplasma pneumoniae [Das 2020]
- metabolism (MsrA expression is dependent on the Sirt1-FOXO3a signaling pathway); Rattus norvegicus [Liu 2017]
- metabolism (methionine sulfoxide reductase A is an essential enzyme in the antioxidant system which scavenges reactive oxygen species through cyclic oxidation and reduction of methionine and methionine sulfoxide); Mus musculus [Lim 2012]
- metabolism (the enzyme participates in regulating methionine metabolism and the trans-sulfuration pathway under normal and ischemia/reperfusion conditions); Mus musculus [Kim 2013]
- physiological function (Caenorhabditis elegans model of the human amyloidogenic disease inclusion body myositis. In a constitutive transgenic Abeta strain that lacks MSRA-1, the number of amyloid aggregates decreases while the number of oligomeric Abeta species increases. The results correlate with enhanced synaptic dysfunction and mislocalization of the nicotinic acetylcholine receptor ACR-16 at the neuromuscular junction); Caenorhabditis elegans [Minniti 2015]
- physiological function (Deletion of the msrA gene results in decrease of cell viability, increase of ROS production, and increase of protein carbonylation levels under various stress conditions. MsrA can reduce methionine sulfoxide via both the thioredoxin/thioredoxin reductase (Trx/TrxR) and mycoredoxin 1/mycothione reductase/mycothiol (Mrx1/Mtr/MSH) pathways); Corynebacterium glutamicum [Si 2015]
- physiological function (MSRA-1 is involved in the aging process in Caenorhabditis elegans, worms carrying a deletion of the msra-1 gene are more sensitive to oxidative stress, show chemotaxis and locomotory defects, and a 30% decrease in median survival); Caenorhabditis elegans [Minniti 2009]
- physiological function (MsrA gene-deleted (MsrA-/-) hepatocytes show higher susceptibility to acetaminophen-induced cytotoxicity than wild-type cells. MsrA deficiency increases acetaminophen-induced glutathione depletion and reactive oxygen species production. Acetaminophen-treatment increases Nrf2 activation more profoundly in MsrA-/- than in wild-type hepatocytes, and basal thioredoxin reductase 1 levels are significantly higher in MsrA-/- than in wild-type hepatocytes); Mus musculus [Singh 2017a]
- physiological function (MsrA knockout mice exhibit altered locomotor activity and brain dopamine levels as function of age, caloric restriction has a neutralization effect on MsrA ablation); Mus musculus [Oien 2010]
- physiological function (a MsrA gene deletion strain grows normally in in vitro broth culture. The strain shows high susceptibility to very low concentrations of HOCl which is restored (at least in part) by plasmid based complementation. The MsrA gene deletion strain is hypersensitive to the granules isolated from neutrophils and significantly more susceptible to neutrophil mediated killing than wild-type); Salmonella enterica subsp. enterica serovar Typhimurium [Trivedi 2015]
- physiological function (a MsrA null mutant is viable in rich medium but is unable to reduce exogenous methionine sulfoxide when cultivated in the presence of this amino acid. The mutant exhibits increased sensitivity to H2O2 compared to wild type parasites and is unable to proliferate normally in macrophages. The mutant is able to induce normal lesions in susceptible BALB/c mice); Leishmania major [Sansom 2013]
- physiological function (a strain lacking Msr activtiy is more sensitive to HOCl-mediated killing than the parent); Helicobacter pylori [Benoit 2013]
- physiological function (an msrA mutant displays little difference with wild-type strain. A double mutant lacking both MsrB, EC 1.8.1.12, and MsrA exhibits the same characteristics as the MsrB mutant. The bacterial count of the MsrA mutant is lower than that of the wild-type strain in the liver, but not in the spleen, of mice); Francisella tularensis subsp. holarctica [Saha 2017]
- physiological function (antioxidant repair enzyme. Secreted MsrA may help pathogens to modulate host cellular processes); Mycoplasma pneumoniae [Das 2020]
- physiological function (both single and double inactivation mutants are viable, but more sensitive to oxidative stress agents as hydrogen peroxide, paraquat, and ultraviolet light. These strains also accumulate more carbonylated proteins when exposed to hydrogen peroxide indicating that MsrA is an active player in the protection of the cellular proteins from oxidative stress damage); Aspergillus nidulans [Soriani 2009]
- physiological function (construction of an ER-targeted MsrA construct. The overexpression of ER-targeted MsrA significantly increases cellular resistance to H2O2-induced oxidative stress and significantly enhances resistance to dithiothreitol-induced ER stress. The construct has no positive effects on the resistance to ER stresses induced by tunicamycin and thapsigargin); Mus musculus [Kim 2014]
- physiological function (contribution of msrA in the caecal colonization of Salmonella typhimurium. Malate synthase (MS) with a high methionine content of 2.4% is highly vulnerable to oxidative attack. Methionine sulfoxide reductase A (MsrA) emerges as a key player in bacterial survival under oxidative stress by repairing and restoring the enzymatic activity of MS lost upon methionine oxidation); Salmonella enterica subsp. enterica serovar Typhimurium [Sarkhel 2017]
- physiological function (function of the archaeal enzyme (MsrA) in guiding the Ubl modification of target proteins in the presence of mild oxidant); Haloferax volcanii [Fu 2017]
- physiological function (important protein repairing enzyme that protects cells from oxidative stress); Pseudomonas alcaliphila [Yang 2019]
- physiological function (in human skin, MsrA participates to tissue homeostasis and is a sensitive target for UV); Homo sapiens [Lourenco Dos Santos 2018]
- physiological function (it is proposed that MsrA-dependent 14-3-3 zeta ubiquitination affects the regulation of alpha synuclein degradation and dopamine synthesis in the brain); Mus musculus [Deng 2018]
- physiological function (methionine sulfoxide reductase A (MsrA, EC 1.8.1.11) and B (MsrB, EC 1.8.1.12) are present as a fusion form. The catalytic efficiency of both MsrA and MsrB increases after fusion of the domains and the linker region (iloop) that connects MsrA and MsrB is required for the higher catalytic efficiency of the fusion protein. The iloop mainly interacts with MsrB via hydrogen bonds. The iloop-MsrB interactions are critical to MsrB and MsrA activities); Treponema denticola [Han 2016]
- physiological function (methionine sulfoxide reductase A repairs oxidized methionine residues within proteins and may also function as a general antioxidant, lack of methionine sulfoxide reductase A in mice increases sensitivity to oxidative stress but does not diminish life span, MsrA knockout mice are more susceptible to oxidative stress induced by paraquat, there is no difference between MsrA knockout and control mice in either their median or maximum life span); Mus musculus [Salmon 2009]
- physiological function (mouse model of Alzheimer's disease, a mouse that overexpresses amyloid precursor protein and Abeta in neurons. Lack of MsrA fosters the formation of methionine sulfoxide in proteins. MsrA-deficient mice expressing amyloid precursor protein exhibit higher levels of soluble Abeta in brain. Mitochondrial respiration and the activity of cytochrome c oxidase are compromised in the MsrA-deficient mice expressing amyloid precursor protein compared with control mice); Mus musculus [Moskovitz 2016]
- physiological function (overexpression of MSRA4 in Escherichia coli cells enhances resistance to H2O2 toxicity); Nicotiana tabacum [Liu 2013]
- physiological function (overexpression of MsrA does not protect MEF cells from oxidative stress); Mus musculus [Zhao 2010]
- physiological function (overexpression of isoform MSR10 in Trypanosoma cruzi confers resistance to oxidative stress, as transfected cells exhibit around 2fold more tolerance to exogenous H2O2); Trypanosoma cruzi [Arias 2010]
- physiological function (overexpression or silencing of the MsrA gene increases or decreases, respectively, photoreceptor outer segment fragments binding as well as engulfment in retinal pigment epithelium. These effects are independent of the levels of oxidative stress. Altering MsrA expression has no effect on phagocytosis when mitochondrial respiration is inhibited. ATP content directly correlates with MsrA protein levels in retinal pigment epithelium cells when using mitochondrial oxidative phosphorylation for ATP synthesis. Overexpressing MsrA is sufficient to increase specifically the activity of complex-IV of the respiratory chain); Rattus norvegicus [Dun 2013]
- physiological function (supplement of dimethylsulfide leads to cytoprotection and extends longevity. MsrA knockdown abolishes the cytoprotective effect and the longevity benefits of dimethylsulfide); Drosophila melanogaster, Caenorhabditis elegans [Guan 2017]
- physiological function (the antioxidant enzyme methionine sulfoxide reductase A (MsrA) interacts with Jab1/CSN5 and regulates its function. The interaction between MsrA and Jab1 is proposed to have a positive effect on the function of Jab1 and to serve as a means to regulate cellular resistance to oxidative stress and to enhance cell survival); Mus musculus [Jiang 2020]
- physiological function (the enzyme (MsrA) protects against LPS-induced septic shock, and negatively regulates proinflammatory responses via inhibition of the ROS-MAPK-NF-kappaB signaling pathways); Mus musculus [Singh 2017b]
- physiological function (the enzyme protects hepatocytes against acetaminophen-induced toxicity via regulation of thioredoxin reductase 1 expression); Mus musculus [Singh 2017c]
- physiological function (the enzyme protects the kidney against ischemia/reperfusion injury. This protection is associated with reduced oxidative stress and inflammatory responses. The enzyme regulates H2S production during ischemia/reperfusion by modulating the expression and activity of the cystathionine-beta-synthase and cystathionine-gamma-lyase enzymes); Mus musculus [Kim 2013]
- physiological function (the enzyme repairs oxidatively damaged proteins through acting as an antioxidant); Rattus norvegicus [Liu 2017]
- physiological function (to combat the deleterious effects that oxidation of the sulfur atom in methionine to sulfoxide may bring, aerobic cells express repair pathways involving methionine sulfoxide reductases (MSRs) to reverse the deleterious reaction); Trypanosoma brucei brucei [Guerrero 2017]

Expression:
- down-regulated (enzyme expression is declined gradually when the plants are exposed to high salt, H2O2 and absisic acid conditions and decrease to lower level at 12 h); Nicotiana tabacum [Liu 2013]
- down-regulated (oxidative stress reduces the expression of the enzyme (MsrA) following treatment with 1-methyl-4-phenylpyridinium); Rattus norvegicus [Liu 2017]
- up-regulated (astragaloside IV protects PC-12 cells from 1-methyl-4-phenylpyridinium-induced oxidative damage through upregulating MsrA. MsrA expression is dependent on the Sirt1-FOXO3a signaling pathway); Rattus norvegicus [Liu 2017]
- up-regulated (induced expression under various stresses, regulated directly by the stress-responsive extracytoplasmic-function sigma factor SigH); Corynebacterium glutamicum [Si 2015]
- up-regulated (msra-1 mRNA is increased by 2fold in daf-2 mutants compared to wild type controls when worms are cultured at 23 and 25°C, there is a notorious increase in MSRA-1 activity in daf-2 mutants as the worms age, at 23°C MSRA-1 expression is dramatically enhanced in the nervous system); Caenorhabditis elegans [Minniti 2009]
- up-regulated (serum anti-MSRA levels are significantly elevated in systemic sclerosis patients with pulmonary fibrosis, cardiac involvement, or decreased total antioxidant power compared with those without them); Homo sapiens [Ogawa 2010]
- up-regulated (the expression is slightly up-regulated in a time-dependent manner after treatment with low temperature and drought within 12 h); Nicotiana tabacum [Liu 2013]
- up-regulated (the transcript level of isoform MSRA2 is significantly accumulated in both leaves and green fruits after ethephon treatment); Solanum lycopersicum [Dai 2012]
- up-regulated (the upstream (promoter 1) regulates the msrA1 transcript that codes for the mitochondrial form of MSRA, the downstream promoter (promoter 2) regulates the msrA2/3 transcripts that code for the cytosolic/nuclear forms of MSRA and is generally less active, both promoters are partially regulated by all-trans retinoic acid); Homo sapiens [Pascual 2009]

Localisation:
- no activity in the cytoplasm; Helicobacter pylori [Alamuri 2004]
- post-translationally occuring subcellular targeting and distribution of isozymes, overview, several forms are generated from a single translation form; Mus musculus [Kim 2005]
- subcellular distribution of isozymes MsrA1-3 expression in eye tissue, overview, no localization in endosomes, lysosomes, endoplasmic reticulum, and Golgi apparatus; Macaca mulatta [Lee 2006]
- subcellular distribution of the enzyme in cells grown on 4-chlorophenol; Brucella anthropi [Tamburro 2004]
- subcellular localization analysis, the subcellular localization is not tissue-dependent; Homo sapiens [Hansel 2002]
- subcellular localization is regulated by alternative splicing, overview; Homo sapiens, Drosophila melanogaster, Mus musculus [Kim 2006]
- subcellular localization of isozymes, overview; Arabidopsis thaliana [Romero 2006]
- subcellular sulindac reducing activity distribution in calf liver; Bos taurus [Weissbach 2005]
- cell envelope (associated); Brucella anthropi [Tamburro 2004]
- chloroplast; Nicotiana tabacum [Liu 2013]
- chloroplast (isozyme PMSRA3); Arabidopsis thaliana [Romero 2006]
- chloroplast (isozyme PMSRA4); Arabidopsis thaliana [Romero 2006]
- chloroplast (plastidial isozyme PMSR4, soluble fraction); Arabidopsis thaliana [Romero 2004]
- chloroplast plastidic isozyme pPMSR; Arabidopsis thaliana [Gustavsson 2002]
- cytoplasm; Trypanosoma cruzi, Leishmania major, Homo sapiens [Arias 2010, Sansom 2013, Lourenco Dos Santos 2018]
- cytoplasm (dual localization, both in cytoplasm and periplasm); Leptospira interrogans [Sasoni 2021]
- cytoplasmic membrane (inner or outer side); Brucella anthropi [Tamburro 2004]
- cytosol; Rattus norvegicus, Secale cereale, Homo sapiens, Mus musculus, Drosophila melanogaster, Macaca mulatta, Trypanosoma brucei brucei, Trypanosoma cruzi [Petropoulos 2005, In 2005, Schallreuter 2006, Kim 2005, Kim 2006, Lee 2006, Picot 2007, Pascual 2009, Zhao 2010, Dun 2013, Guerrero 2017, Arias 2020]
- cytosol (cytosolic isozyme PMsrA1); Arabidopsis thaliana [Romero 2006]
- cytosol (cytosolic isozyme of MsrA); Rattus norvegicus [Vougier 2003]
- cytosol (isozyme MsrA3); Homo sapiens [Kim 2006]
- cytosol (isozyme PMSRA2); Arabidopsis thaliana [Romero 2006]
- cytosol (splicing variant MsrA(S)); Mus musculus [Kim 2006]
- cytosol (subcellular localization analysis, overview); Aggregatibacter actinomycetemcomitans [Mintz 2002]
- cytosol (the myristoylated enzyme form is found in cytosol); Mus musculus [Lim 2012]
- extracellular (secretion of MsrA and MsrB, methionine S-oxide reductase (R-form oxidizing), fused together); Helicobacter pylori [Ezraty 2005]
- membrane; Escherichia coli, Bos taurus, Helicobacter pylori, Mus musculus [Etienne 2003, Alamuri 2004, Lim 2012]
- membrane (enzyme form Mem-R,S-Msr); Escherichia coli [Weissbach 2005]
- membrane (membrane-associated isozyme, MsrA); Escherichia coli [Spector 2003]
- membrane (outer cell membrane); Neisseria gonorrhoeae [Ezraty 2005]
- microsome; Escherichia coli, Bos taurus [Etienne 2003]
- microsome (calf, sulindac reducing activity); Bos taurus [Weissbach 2005]
- mitochondrion; Escherichia coli, Bos taurus, Mus musculus, Homo sapiens, Macaca mulatta, Rattus norvegicus, Trypanosoma cruzi [Etienne 2003, Kim 2005, Kim 2006, Lee 2006, Kim 2007, Picot 2007, Haenold 2007, Pascual 2009, Zhao 2010, Kim 2014, Singh 2017a, Kim 2016, Wu 2013, Dun 2013, Lourenco Dos Santos 2018, Arias 2020]
- mitochondrion (MsrA contains a mitochondrial targeting sequence which is not necessary for catalytic activity); Homo sapiens [Hansel 2002]
- mitochondrion (matrix); Rattus norvegicus [Petropoulos 2005]
- mitochondrion (matrix, mitochondrial isozyme of MsrA); Rattus norvegicus [Vougier 2003]
- mitochondrion (mitochondrial splicing variant MsrA); Mus musculus [Kim 2006]
- nucleus; Homo sapiens, Mus musculus [Schallreuter 2006, Kim 2006, Picot 2007, Pascual 2009, Lourenco Dos Santos 2018]
- nucleus (splicing variant MsrA(S)); Mus musculus [Kim 2006]
- outer membrane; Neisseria gonorrhoeae [Skaar 2002]

References:
[Moskovitz 2000] Moskovitz, J.; Poston, J.M.; Berlett, B.S.; Nosworthy, N.J.; Szczepanowski, R.; Stadtman, E.R. Identification and characterization of a putative active site for peptide methionine sulfoxide reductase (MsrA) and its substrate stereospecificity (2000), J. Biol. Chem., 275, 14167-14172.
[Olry 2002] Olry, A.; Boschi-Muller, S.; Marraud, M.; Sanglier-Cianferani, S.; Van Dorsselear, A.; Branlant, G. Characterization of the methionine sulfoxide reductase activities of PILB, a probable virulence factor from Neisseria meningitidis (2002), J. Biol. Chem., 277, 12016-12022.
[Hansel 2002] Hansel, A.; Kuschel, L.; Hehl, S.; Lemke, C.; Agricola, H.J.; Hoshi, T.; Heinemann, S.H. Mitochondrial targeting of the human peptide methionine sulfoxide reductase (MSRA), an enzyme involved in the repair of oxidized proteins (2002), FASEB J., 16, 911-913.
[Lee 2005] Lee, B.C.; Lee, Y.K.; Lee, H.J.; Stadtman, E.R.; Lee, K.H.; Chung, N. Cloning and characterization of antioxidant enzyme methionine sulfoxide-S-reductase from Caenorhabditis elegans (2005), Arch. Biochem. Biophys., 434, 275-281.
[Spector 2003] Spector, D.; Etienne, F.; Brot, N.; Weissbach, H. New membrane-associated and soluble peptide methionine sulfoxide reductases in Escherichia coli (2003), Biochem. Biophys. Res. Commun., 302, 284-289.
[Etienne 2003] Etienne, F.; Resnick, L.; Sagher, D.; Brot, N.; Weissbach, H. Reduction of Sulindac to its active metabolite, sulindac sulfide: assay and role of the methionine sulfoxide reductase system (2003), Biochem. Biophys. Res. Commun., 312, 1005-1010.
[Vougier 2003] Vougier, S.; Mary, J.; Friguet, B. Subcellular localization of methionine sulphoxide reductase A (MsrA): evidence for mitochondrial and cytosolic isoforms in rat liver cells (2003), Biochem. J., 373, 531-537.
[Weissbach 2005] Weissbach, H.; Resnick, L.; Brot, N. Methionine sulfoxide reductases: history and cellular role in protecting against oxidative damage (2005), Biochim. Biophys. Acta, 1703, 203-212.
[Ezraty 2005] Ezraty, B.; Aussel, L.; Barras, F. Methionine sulfoxide reductases in prokaryotes (2005), Biochim. Biophys. Acta, 1703, 221-229.
[Petropoulos 2005] Petropoulos, I.; Friguet, B. Protein maintenance in aging and replicative senescence: a role for the peptide methionine sulfoxide reductases (2005), Biochim. Biophys. Acta, 1703, 261-266.
[Tamburro 2004] Tamburro, A.; Robuffo, I.; Heipieper, H.J.; Allocati, N.; Rotilio, D.; Di Ilio, C.; Favaloro, B. Expression of glutathione S-transferase and peptide methionine sulphoxide reductase in Ochrobactrum anthropi is correlated to the production of reactive oxygen species caused by aromatic substrates (2004), FEMS Microbiol. Lett., 241, 151-156.
[Alamuri 2004] Alamuri, P.; Maier, R.J. Methionine sulphoxide reductase is an important antioxidant enzyme in the gastric pathogen Helicobacter pylori (2004), Mol. Microbiol., 53, 1397-1406.
[Gustavsson 2002] Gustavsson, N.; Kokke, B.P.; Harndahl, U.; Silow, M.; Bechtold, U.; Poghosyan, Z.; Murphy, D.; Boelens, W.C.; Sundby, C. A peptide methionine sulfoxide reductase highly expressed in photosynthetic tissue in Arabidopsis thaliana can protect the chaperone-like activity of a chloroplast-localized small heat shock protein (2002), Plant J., 29, 545-553.
[Romero 2004] Romero, H.M.; Berlett, B.S.; Jensen, P.J.; Pell, E.J.; Tien, M. Investigations into the role of the plastidial peptide methionine sulfoxide reductase in response to oxidative stress in Arabidopsis (2004), Plant Physiol., 136, 3784-3794.
[In 2005] In, O.; Berberich, T.; Romdhane, S.; Feierabend, J. Changes in gene expression during dehardening of cold-hardened winter rye (Secale cereale L.) leaves and potential role of a peptide methionine sulfoxide reductase in cold-acclimation (2005), Planta, 220, 941-950.
[Schallreuter 2006] Schallreuter, K.U.; Rubsam, K.; Chavan, B.; Zothner, C.; Gillbro, J.M.; Spencer, J.D.; Wood, J.M. Functioning methionine sulfoxide reductases A and B are present in human epidermal melanocytes in the cytosol and in the nucleus (2006), Biochem. Biophys. Res. Commun., 342, 145-152.
[Kim 2005] Kim, H.Y.; Gladyshev, V.N. Role of structural and functional elements of mouse methionine-S-sulfoxide reductase in its subcellular distribution (2005), Biochemistry, 44, 8059-8067.
[Kim 2006] Kim, H.Y.; Gladyshev, V.N. Alternative first exon splicing regulates subcellular distribution of methionine sulfoxide reductases (2006), BMC Mol. Biol., 7, 11.
[Lee 2006] Lee, J.W.; Gordiyenko, N.V.; Marchetti, M.; Tserentsoodol, N.; Sagher, D.; Alam, S.; Weissbach, H.; Kantorow, M.; Rodriguez, I.R. Gene structure, localization and role in oxidative stress of methionine sulfoxide reductase A (MSRA) in the monkey retina (2006), Exp. Eye Res., 82, 816-827.
[Mintz 2002] Mintz, K.P.; Moskovitz, J.; Wu, H.; Fives-Taylor, P.M. Peptide methionine sulfoxide reductase (MsrA) is not a major virulence determinant for the oral pathogen Actinobacillus actinomycetemcomitans (2002), Microbiology, 148, 3695-3703.
[Romero 2006] Romero, H.M.; Pell, E.J.; Tien, M. Expression profile analysis and biochemical properties of the peptide methionine sulfoxide reductase A (PMSRA) gene family in Arabidopsis (2006), Plant Sci., 170, 705-714.
[Skaar 2002] Skaar, E.P.; Tobiason, D.M.; Quick, J.; Judd, R.C.; Weissbach, H.; Etienne, F.; Brot, N.; Seifert, H.S. The outer membrane localization of the Neisseria gonorrhoeae MsrA/B is involved in survival against reactive oxygen species (2002), Proc. Natl. Acad. Sci. USA, 99, 10108-10113.
[Kim 2007] Kim, H.Y.; Gladyshev, V.N. Methionine sulfoxide reductases: selenoprotein forms and roles in antioxidant protein repair in mammals (2007), Biochem. J., 407, 321-329.
[Picot 2007] Picot, C.R.; Moreau, M.; Juan, M.; Noblesse, E.; Nizard, C.; Petropoulos, I.; Friguet, B. Impairment of methionine sulfoxide reductase during UV irradiation and photoaging (2007), Exp. Gerontol., 42, 859-863.
[Haenold 2007] Haenold, R.; Wassef, R.; Hansel, A.; Heinemann, S.H.; Hoshi, T. Identification of a new functional splice variant of the enzyme methionine sulphoxide reductase A (MSRA) expressed in rat vascular smooth muscle cells (2007), Free Radic. Res., 41, 1233-1245.
[Minniti 2009] Minniti, A.N.; Cataldo, R.; Trigo, C.; Vasquez, L.; Mujica, P.; Leighton, F.; Inestrosa, N.C.; Aldunate, R. Methionine sulfoxide reductase A expression is regulated by the DAF-16/FOXO pathway in Caenorhabditis elegans (2009), Aging Cell, 8, 690-705.
[Ogawa 2010] Ogawa, F.; Shimizu, K.; Hara, T.; Muroi, E.; Komura, K.; Takenaka, M.; Hasegawa, M.; Fujimoto, M.; Takehara, K.; Sato, S. Autoantibody against one of the antioxidant repair enzymes, methionine sulfoxide reductase A, in systemic sclerosis: association with pulmonary fibrosis and vascular damage (2010), Arch. Dermatol. Res., 302, 27-35.
[Salmon 2009] Salmon, A.B.; Perez, V.I.; Bokov, A.; Jernigan, A.; Kim, G.; Zhao, H.; Levine, R.L.; Richardson, A. Lack of methionine sulfoxide reductase A in mice increases sensitivity to oxidative stress but does not diminish life span (2009), FASEB J., 23, 3601-3608.
[Soriani 2009] Soriani, F.M.; Kress, M.R.; Fagundes de Gouvea, P.; Malavazi, I.; Savoldi, M.; Gallmetzer, A.; Strauss, J.; Goldman, M.H.; Goldman, G.H. Functional characterization of the Aspergillus nidulans methionine sulfoxide reductases (msrA and msrB) (2009), Fungal Genet. Biol., 46, 410-417.
[Pascual 2009] Pascual, I.; Larrayoz, I.M.; Rodriguez, I.R. Retinoic acid regulates the human methionine sulfoxide reductase A (MSRA) gene via two distinct promoters (2009), Genomics, 93, 62-71.
[Oien 2010] Oien, D.B.; Osterhaus, G.L.; Lundquist, B.L.; Fowler, S.C.; Moskovitz, J. Caloric restriction alleviates abnormal locomotor activity and dopamine levels in the brain of the methionine sulfoxide reductase A knockout mouse (2010), Neurosci. Lett., 468, 38-41.
[Kim 2009] Kim, H.Y.; Zhang, Y.; Lee, B.C.; Kim, J.R.; Gladyshev, V.N. The selenoproteome of Clostridium sp. OhILAs: characterization of anaerobic bacterial selenoprotein methionine sulfoxide reductase A (2009), Proteins, 74, 1008-1017.
[Zhao 2010] Zhao, H.; Kim, G.; Liu, C.; Levine, R.L. Transgenic mice overexpressing methionine sulfoxide reductase A: characterization of embryonic fibroblasts (2010), Free Radic. Biol. Med., 49, 641-648.
[Arias 2010] Arias, D.G.; Cabeza, M.S.; Erben, E.D.; Carranza, P.G.; Lujan, H.D.; Tellez Inon, M.T.; Iglesias, A.A.; Guerrero, S.A. Functional characterization of methionine sulfoxide reductase A from Trypanosoma spp. (2010), Free Radic. Biol. Med., 50, 37-46.
[Kim 2013] Kim, J.I.; Choi, S.H.; Jung, K.J.; Lee, E.; Kim, H.Y.; Park, K.M. Protective role of methionine sulfoxide reductase A against ischemia/reperfusion injury in mouse kidney and its involvement in the regulation of trans-sulfuration pathway (2013), Antioxid. Redox Signal., 18, 2241-2250.
[Lim 2012] Lim, J.C.; Gruschus, J.M.; Ghesquiere, B.; Kim, G.; Piszczek, G.; Tjandra, N.; Levine, R.L. Characterization and solution structure of mouse myristoylated methionine sulfoxide reductase A (2012), J. Biol. Chem., 287, 25589-25595.
[Dai 2012] Dai, C.; Han, W.; Wang, M.H. Two highly homologous methionine sulfoxide reductase A from tomato (Solanum lycopersicum), exhibit distinct catalytic properties (2012), Protein J., 31, 285-292.
[Liu 2013] Liu, L.; Wang, M.H. Expression and biological properties of a novel methionine sulfoxide reductase A in tobacco (Nicotiana tabacum) (2013), Protein J., 32, 266-274.
[Kim 2014] Kim, J.Y.; Kim, Y.; Kwak, G.H.; Oh, S.Y.; Kim, H.Y. Over-expression of methionine sulfoxide reductase A in the endoplasmic reticulum increases resistance to oxidative and ER stresses (2014), Acta Biochim. Biophys. Sin. (Shanghai), 46, 415-419 .
[Guan 2017] Guan, X.L.; Wu, P.F.; Wang, S.; Zhang, J.J.; Shen, Z.C.; Luo, H.; Chen, H.; Long, L.H.; Chen, J.G.; Wang, F. Dimethyl sulfide protects against oxidative stress and extends lifespan via a methionine sulfoxide reductase A-dependent catalytic mechanism (2017), Aging Cell, 16, 226-236 .
[Moskovitz 2016] Moskovitz, J.; Du, F.; Bowman, C.F.; Yan, S.S. Methionine sulfoxide reductase A affects beta-amyloid solubility and mitochondrial function in a mouse model of Alzheimer's disease (2016), Am. J. Physiol. Endocrinol. Metab., 310, E388-E393 .
[Minniti 2015] Minniti, A.N.; Arrazola, M.S.; Bravo-Zehnder, M.; Ramos, F.; Inestrosa, N.C.; Aldunate, R. The protein oxidation repair enzyme methionine sulfoxide reductase a modulates Abeta aggregation and toxicity in vivo (2015), Antioxid. Redox Signal., 22, 48-62 .
[Si 2015] Si, M.; Zhang, L.; Chaudhry, M.T.; Ding, W.; Xu, Y.; Chen, C.; Akbar, A.; Shen, X.; Liu, S.J. Corynebacterium glutamicum methionine sulfoxide reductase A uses both mycoredoxin and thioredoxin for regeneration and oxidative stress resistance (2015), Appl. Environ. Microbiol., 81, 2781-2796 .
[Singh 2017a] Singh, M.P.; Kim, K.Y.; Kim, H.Y. Methionine sulfoxide reductase A deficiency exacerbates acute liver injury induced by acetaminophen (2017), Biochem. Biophys. Res. Commun., 484, 189-194 .
[Kim 2016] Kim, G.; Levine, R.L. A methionine residue promotes hyperoxidation of the catalytic cysteine of mouse methionine sulfoxide reductase A (2016), Biochemistry, 55, 3586-3593 .
[Han 2016] Han, A.R.; Kim, M.J.; Kwak, G.H.; Son, J.; Hwang, K.Y.; Kim, H.Y. Essential role of the linker region in the higher catalytic efficiency of a bifunctional MsrA-MsrB fusion protein (2016), Biochemistry, 55, 5117-5127 .
[Wu 2013] Wu, P.; Zhang, Z.; Guan, X.; Li, Y.; Zeng, J.; Zhang, J.; Long, L.; Hu, Z.; Wang, F.; Chen, J. A specific and rapid colorimetric method to monitor the activity of methionine sulfoxide reductase A (2013), Enzyme Microb. Technol., 53, 391-397 .
[Saha 2017] Saha, S.; Hashino, M.; Suzuki, J.; Uda, A.; Watanabe, K.; Shimizu, T.; Watarai, M. Contribution of methionine sulfoxide reductase B (MsrB) to Francisella tularensis infection in mice (2017), FEMS Microbiol. Lett., 364, fnw260.
[Dun 2013] Dun, Y.; Vargas, J.; Brot, N.; Finnemann, S.C. Independent roles of methionine sulfoxide reductase A in mitochondrial ATP synthesis and as antioxidant in retinal pigment epithelial cells (2013), Free Radic. Biol. Med., 65, 1340-1351 .
[Trivedi 2015] Trivedi, R.N.; Agarwal, P.; Kumawat, M.; Pesingi, P.K.; Gupta, V.K.; Goswami, T.K.; Mahawar, M. Methionine sulfoxide reductase A (MsrA) contributes to Salmonella Typhimurium survival against oxidative attack of neutrophils (2015), Immunobiology, 220, 1322-1327 .
[Benoit 2013] Benoit, S.L.; Bayyareddy, K.; Mahawar, M.; Sharp, J.S.; Maier, R.J. Alkyl hydroperoxide reductase repair by Helicobacter pylori methionine sulfoxide reductase (2013), J. Bacteriol., 195, 5396-5401 .
[Sansom 2013] Sansom, F.M.; Tang, L.; Ralton, J.E.; Saunders, E.C.; Naderer, T.; McConville, M.J. Leishmania major methionine sulfoxide reductase A is required for resistance to oxidative stress and efficient replication in macrophages (2013), PLoS ONE, 8, e56064 .
[Lourenco Dos Santos 2018] Lourenco Dos Santos, S.; Petropoulos, I.; Friguet, B. The oxidized protein repair enzymes methionine sulfoxide reductases and their roles in protecting against oxidative stress, in ageing and in regulating protein function (2018), Antioxidants (Basel), 7, 191 .
[Jiang 2020] Jiang, B.; Adams, Z.; Moonah, S.; Shi, H.; Maupin-Furlow, J.; Moskovitz, J. The antioxidant enzyme methionine sulfoxide reductase A (MsrA) interacts with Jab1/CSN5 and regulates its function (2020), Antioxidants (Basel), 9, 452 .
[Singh 2017b] Singh, M.P.; Kim, K.Y.; Kwak, G.H.; Baek, S.H.; Kim, H.Y. Methionine sulfoxide reductase A protects against lipopolysaccharide-induced septic shock via negative regulation of the proinflammatory responses (2017), Arch. Biochem. Biophys., 631, 42-48 .
[Singh 2017c] Singh, M.P.; Kwak, G.H.; Kim, K.Y.; Kim, H.Y. Methionine sulfoxide reductase A protects hepatocytes against acetaminophen-induced toxicity via regulation of thioredoxin reductase 1 expression (2017), Biochem. Biophys. Res. Commun., 487, 695-701 .
[Sarkhel 2017] Sarkhel, R.; Rajan, P.; Gupta, A.K.; Kumawat, M.; Agarwal, P.; Shome, A.; Puii, L.; Mahawar, M. Methionine sulfoxide reductase A of Salmonella Typhimurium interacts with several proteins and abets in its colonization in the chicken (2017), Biochim. Biophys. Acta Gen. Subj., 1861, 3238-3245 .
[Sasoni 2021] Sasoni, N.; Hartman, M.; Guerrero, S.; Iglesias, A.; Arias, D. Functional characterization of methionine sulfoxide reductases from Leptospira interrogans (2021), Biochim. Biophys. Acta Proteins Proteom., 1869, 140575 .
[Liu 2017] Liu, Y.; Chong, L.; Li, X.; Tang, P.; Liu, P.; Hou, C.; Zhang, X.; Li, R. Astragaloside IV rescues MPP+-induced mitochondrial dysfunction through upregulation of methionine sulfoxide reductase A (2017), Exp. Ther. Med., 14, 2650-2656 .
[Guerrero 2017] Guerrero, S.A.; Arias, D.G.; Cabeza, M.S.; Law, M.C.Y.; DAmico, M.; Kumar, A.; Wilkinson, S.R. Functional characterisation of the methionine sulfoxide reductase repertoire in Trypanosoma brucei (2017), Free Radic. Biol. Med., 112, 524-533 .
[Deng 2018] Deng, Y.; Jiang, B.; Rankin, C.L.; Toyo-Oka, K.; Richter, M.L.; Maupin-Furlow, J.A.; Moskovitz, J. Methionine sulfoxide reductase A (MsrA) mediates the ubiquitination of 14-3-3 protein isotypes in brain (2018), Free Radic. Biol. Med., 129, 600-607 .
[Das 2020] Das, K.; Garnica, O.; Flores, J.; Dhandayuthapani, S. Methionine sulfoxide reductase A (MsrA) modulates cells and protects against Mycoplasma genitalium induced cytotoxicity (2020), Free Radic. Biol. Med., 152, 323-335 .
[Arias 2020] Arias, D.G.; Cabeza, M.S.; Echarren, M.L.; Faral-Tello, P.; Iglesias, A.A.; Robello, C.; Guerrero, S.A. On the functionality of a methionine sulfoxide reductase B from Trypanosoma cruzi (2020), Free Radic. Biol. Med., 158, 96-114 .
[Hage 2021] Hage, H.; Rosso, M.N.; Tarrago, L. Distribution of methionine sulfoxide reductases in fungi and conservation of the free-methionine-R-sulfoxide reductase in multicellular eukaryotes (2021), Free Radic. Biol. Med., 169, 187-215 .
[Fu 2017] Fu, X.; Adams, Z.; Liu, R.; Hepowit, N.L.; Wu, Y.; Bowmann, C.F.; Moskovitz, J.; Maupin-Furlow, J.A. Methionine sulfoxide reductase A (MsrA) and its function in ubiquitin-like protein modification in archaea (2017), mBio, 8, e01169-17 .
[Yang 2019] Yang, J.; Wen, Y.; Peng, L.; Chen, Y.; Cheng, X.; Chen, Y. Identification of MsrA homologues for the preparation of (R)-sulfoxides at high substrate concentrations (2019), Org. Biomol. Chem., 17, 3381-3388 .